Curated chemical-gene interactions, Comparative Toxicogenomics Database
Organism: organism not stated

The compound results in decreased activity of protein:
- EHMT2 (PMID 27217333)

Compound: BRD4770 (MeSH C586537)
